MNXR166153: exopolyphosphatase

Reaction: [phosphate](n-1) + phosphate = [phosphate](n) + H2O
Not balanced or not checked.
Compounds:
- [phosphate](n-1) (MNXM1088882; rheaP:14279)
- phosphate (MNXM9; chebi:43474), HO4P, charge -2, SMILES [H]OP(=O)([O-])[O-]
- [phosphate](n) (MNXM1088996; rheaP:9859)
- H2O (WATER; mnx:WATER), H2O, charge 0, SMILES [H]O[H]
EC numbers: 3.6.1.11 (exopolyphosphatase)

The same reaction in each source database:
- Rhea 21528: [phosphate](n) + H2O = [phosphate](n-1) + phosphate + H(+)
